Caption: Mechanisms through which complement mediates antibody-initiated kidney diseases. (A) Complement and membranous nephropathy (MN): autoantibodies reactive to podocyte-expressed phospholipase A2 receptor 1 (PLA2R1) activate complement through the mannose-binding lectin (MBL) pathway. Cascade amplification promotes membrane attack complex (MAC) formation, which induces sublytic signaling and dedifferentiation of the podocyte to impair its filtration capacity, leading to proteinuria. (B) Complement and immune complex disease: circulating or in situ–formed immune complexes from kidney disease initiated by lupus, streptococcal infections, and cryoglobulinemia are deposited in the subepithelial and/or subendothelial space of the glomerulus. Classical pathway activation induces inflammation and recruitment of neutrophils and macrophages (MΦ), promoting tissue injury. (C) Complement and ANCA vasculitis. Cytokine-induced neutrophil activation results in surface expression of myeloperoxidase (MPO; among other cytoplasmic antigens). On binding to ANCA and cross-linking FcR, local complement activation results in C5a production, which induces vascular inflammation by ligating its receptor C5aR. GBM, glomerular basement membrane; PMN, polymorphonuclear leukocyte.
Paper: Molecules Great and Small: The Complement System. Douglas R. Mathern, et al. Clin J Am Soc Nephrol. 2015 Sep 4;10(9):1636-1650. PMC4559511, F4
Pathway figure: Mechanisms through which complement mediates antibody-initiated kidney diseases
